Organism: Pseudo-nitzschia multiseries (Marine planktonic diatom) (Nitzschia pungens f. multiseries)

Member: Magnesium-dependent glutamate N-prenyltransferase, gene dabA, UniProt A0A386KZ50, EC 2.5.1.-
  (2E)-geranyl diphosphate + L-glutamate => N-geranyl-L-glutamate + diphosphate [RHEA:68156] PMID:30262498, PMID:32457155
  Cofactors: Mg(2+)
  Evidence for the pathway: experimental (PMID:30262498)
Member: Alpha-ketoglutarate dependent kainoid synthase, gene dabC, UniProt A0A386KZ95, EC 1.14.11.-
  N-(7'-carboxy-7'-demethylgeranyl)-L-glutamate + 2-oxoglutarate + O2 => isodomoate A + succinate + CO2 + H2O [RHEA:68172] PMID:30262498
  N-geranyl-L-glutamate + 2-oxoglutarate + O2 => dainate A + succinate + CO2 + H2O [RHEA:68176] PMID:30262498
  Cofactors: Fe(2+)
  Evidence for the pathway: experimental (PMID:30262498)
Member: N-geranyl-L-glutamate oxidase, gene dabD, UniProt A0A386KZI3, EC 1.14.14.-
  N-geranyl-L-glutamate + reduced [NADPH--hemoprotein reductase] + O2 => N-(8'-hydroxygeranyl)-L-glutamate + oxidized [NADPH--hemoprotein reductase] + H2O + H(+) [RHEA:68160] PMID:30262498
  N-(8'-hydroxygeranyl)-L-glutamate + reduced [NADPH--hemoprotein reductase] + O2 => N-(8'-oxogeranyl)-L-glutamate + oxidized [NADPH--hemoprotein reductase] + 2 H2O + H(+) [RHEA:68164] PMID:30262498
  N-(8'-oxogeranyl)-L-glutamate + reduced [NADPH--hemoprotein reductase] + O2 => N-(7'-carboxy-7'-demethylgeranyl)-L-glutamate + oxidized [NADPH--hemoprotein reductase] + H2O + 2 H(+) [RHEA:68168] PMID:30262498
  Cofactors: heme
  Location: Membrane; Single-pass membrane protein
  Evidence for the pathway: experimental (PMID:30262498)

Pathway: Secondary metabolite biosynthesis in Pseudo-nitzschia multiseries (Marine planktonic diatom) (Nitzschia pungens f. multiseries).
